TSSK2 (testis-specific serine kinase 2)
Signalling relations curated in SPIKE. Organism: Homo sapiens.

- Interacts with: TSKS (Y2H) [PMID 15044604]